Reaction: L-erythro-4-hydroxyglutamate:NAD+ oxidoreductase
KEGG reaction R05051

## Equation
L-erythro-4-Hydroxyglutamate + NADH + H+ <=> L-4-Hydroxyglutamate semialdehyde + NAD+ + H2O

## Compounds
H2O (C00001, H2O)
NAD+ (C00003, C21H28N7O14P2)
NADH (C00004, C21H29N7O14P2)
H+ (C00080, H)
L-4-Hydroxyglutamate semialdehyde (C05938, C5H9NO4)
L-erythro-4-Hydroxyglutamate (C05947, C5H9NO5)

## Substrate-product pairs
NAD+ / NADH (RC00001)
L-4-Hydroxyglutamate semialdehyde / L-erythro-4-Hydroxyglutamate (RC00242)

## Pathways
Arginine and proline metabolism (map00330)
Metabolic pathways (map01100)

## Enzymes
1.5.1.13 Transferred to (EC 1.2.1.88)

## Orthologs
1-pyrroline-5-carboxylate dehydrogenase (K00294): human ALDH4A1; budding yeast PUT2; Arabidopsis ALDH12A1
RHH-type transcriptional regulator, proline utilization regulon repressor / proline dehydrogenase / delta 1-pyrroline-5-carboxylate dehydrogenase (putA, K13821): E. coli putA

## Cross-references
RHEA: 31246
